# Npc1a, Niemann-Pick type C-1a (Drosophila melanogaster)

Lipid-related gene in the LIPID MAPS Proteome Database (LMP009052). Gene ID 34358. UniProt Q9VL24, X2J9B0.

Synonyms: CG5722; Dmel\CG5722; DmNPC; dmNPC1; dncp1a; dNPC1; dnpc1a; dNPC1a; npc1; Npc1; NPC1; npc1a; NPC1a; Npc1_Dm
Map Location: 31B1-31B1
KEGG pathways: Lysosome
GO function: hedgehog receptor activity (IEA)
GO process: cholesterol transport (IEA); ecdysteroid biosynthetic process (IMP); molting cycle, chitin-based cuticle (IMP); regulation of cholesterol transport (IDA); sperm individualization (IMP); sterol metabolic process (IMP)
GO component: integral component of membrane (IEA)
Domains: Niemann-Pick C type protein; Patched; Sterol-sensing domain